Target: SPINK5
Organism: Homo sapiens
Identifier: Q9NQ38
Protein name: Serine protease inhibitor Kazal-type 5

Regulation collected from pathway and interaction resources:
1. FOXP3 (Forkhead box protein P3) regulates transcription of SPINK5 [HTRIdb; PMID 20554955]
2. hsa-miR-5100 targets the mRNA of SPINK5 [miRTarBase; PMID 35705923]

Intercellular roles and location: ecm, extracellular, intracellular, secreted, secreted peptidase inhibitor